# 3-aminobutanoyl-CoA:2-oxoglutarate aminotransferase
KEGG reaction R11607

Equation:
3-Aminobutanoyl-CoA + 2-Oxoglutarate <=> Acetoacetyl-CoA + L-Glutamate

Compounds:
- L-Glutamate (C00025, C5H9NO4)
- 2-Oxoglutarate (C00026, C5H6O5)
- Acetoacetyl-CoA (C00332, C25H40N7O18P3S)
- 3-Aminobutanoyl-CoA (C05117, C25H43N8O17P3S)

Substrate-product pairs:
- Acetoacetyl-CoA / 3-Aminobutanoyl-CoA (RC00249)

Enzymes:
- 3-aminobutanoyl-CoA transaminase (EC 2.6.1.111)

Orthologs:
- 3-aminobutanoyl-CoA transaminase (kat, K21585)

Cross-references:
- RHEA: 50939
